FBA1 (SGD:S000001543)
Organism: Saccharomyces cerevisiae S288C
Type: Gene Ontology causal activity model

Annotated activities:
- FBA1 has fructose-bisphosphate aldolase activity [PMID 2647491]
- FBA1 has melatonin binding [PMID 31708896]
- FBA1 acts in glycolytic process [PMID 6384192]
- FBA1 acts in gluconeogenesis [PMID 6384192]
- FBA1 has zinc ion binding [PMID 30358795]
Other statements:
- FBA1 (located in cytoplasm) [PMID 11914276]
- FBA1 (located in cytosol) [PMID 16806052]
- FBA1 (located in mitochondrion) [PMID 24769239]